Candidate Homo sapiens genes, from OCR of the figure and alias matching: CALM2, CALM3, PPP3R1, CNA1, PPP3CA, CRYGD

Caption: The calcineurin-Crz1 pathway and Had1 control growth at high temperature, stress response, and virulence via parallel pathways. The calcineurin signaling network acts via Crz1 to control Cryptococcus thermotolerance, cell-wall integrity, and virulence. Had1 also contributes to these functions in a pathway parallel to Crz1, and possibly regulated by calcineurin. Dotted line arrow and question mark denote a pathway step as yet not well defined, as it remains to be determined whether Had1 is an authentic calcineurin target.
Paper: Had1 Is Required for Cell Wall Integrity and Fungal Virulence in Cryptococcus neoformans. Won-Hee Jung, et al. G3 (Bethesda). 2018 Feb;8(2):643-652. PMC5919746, F5
Pathway figure: The calcineurin-Crz1 pathway and Had1 control growth at high temperature, stress response, and virulence via parallel pathways
